Riboflavin biosynthesis in Wolbachia pipientis wMel

Class: Cofactor biosynthesis

Sub-pathway: riboflavin from 2-hydroxy-3-oxobutyl phosphate and 5-amino-6-(D-ribitylamino)uracil
Step 1 of 2: 6,7-dimethyl-8-ribityllumazine synthase, gene ribH (WD_0238), UniProt P61729, EC 2.5.1.78
  (2S)-2-hydroxy-3-oxobutyl phosphate + 5-amino-6-(D-ribitylamino)uracil = 6,7-dimethyl-8-(1-D-ribityl)lumazine + phosphate + 2 H2O + H(+) [RHEA:26152]
  Evidence for the pathway: by sequence model
